1-monoacylglycerol (18:1(11Z)) (cpd30361) in ModelSEED biochemistry

Formed in:
- H2O + 1,2-Diacyl-sn-glycerol (1,2-di-(11Z)-octadecenoyl, 18:1(11Z)/18:1(11Z)) <=> H+ + octadecenoate + 1-monoacylglycerol (18:1(11Z)) (rxn34872)
- H2O + 1,2-Diacyl-sn-glycerol (1-(11Z)-octadecenoyl,2-(9Z)-octadecenoyl, 18:1(11Z)/18:1(9Z)) <=> H+ + 1-monoacylglycerol (18:1(11Z)) + octadecenoate (18:1(9Z)) (rxn34873)
Consumed in:
- H2O + 1-monoacylglycerol (18:1(11Z)) <=> H+ + Glycerol + octadecenoate (rxn34966)